SECRETIN receptors (SECRETIN receptors GPCRs)
Signalling relations curated in SPIKE. Organism: Homo sapiens.

- Family with members: CALCRL, GCGR, PTH2R, VIPR1, CRHR1, CRHR2, VIPR2, GHRHR, GIPR, CALCR, GLP1R, SCTR, ADCYAP1R1, PTH1R, GLP2R